A biosynthetic gene cluster
Organism: Penicillium shearii (NCBI taxon 904690)
Biosynthetic class: NRPS, Type I; PKS
Locus: LC600199.1, positions 1-33840. Evidence linking the locus to the compound: Heterologous expression
Annotation: completeness unknown, quality questionable.

Genes, in cluster order
- esdpI (BCP96878.1): cytochrome P450 oxidase. predicted role: biosynthetic, additional; domains p450
- esdpH (BCP96879.1): cytochrome P450 oxidase. predicted role: biosynthetic, additional; domains p450
- esdpJ (BCP96880.1): putative alpha ketoglutarate dependent dioxygenase. predicted role: biosynthetic, additional; domain order TauD
- esdpE (BCP96881.1): flavin-containing monooxygenase. predicted role: other
- esdpD (BCP96882.1): geranylgeranyl diphosphate synthase. predicted role: biosynthetic; domains fung_ggpps
- esdpA (BCP96883.1): non-reducing polyketide synthase. predicted role: biosynthetic; domain order SAT - PKS_KS(Iterative-KS) - PKS_AT - PKS_DH2 - PP-binding - cMT
- esdpG (BCP96884.1): cytochrome P450 oxidase. predicted role: biosynthetic, additional; domains p450
- esdpC (BCP96885.1): prenyltransferase
- esdpB (BCP96886.1): terpene cyclase
- esdpF (BCP96887.1): short-chain dehydrogenase. predicted role: biosynthetic, additional; domain order PKS_KR

References: PMID 32286350

This cluster makes subglutinol A, sesquicillin A, colletotrichin, metarhizin A (MIBiG BGC0002614).

Compounds
- subglutinol A: SMILES CC1=C(OC(=O)C(=C1O)C[C@@H]2C(=C)CC[C@@H]3[C@@]2(CC[C@H]4[C@]3(C[C@H](O4)C=C(C)C)C)C)C; database ids npatlas:NPA003785
- sesquicillin A: SMILES CC1=C(OC(=O)C(=C1O)C[C@@H]2C(=C)CC[C@@H]3[C@@]2(CC[C@@H]([C@@]3(C)CCC=C(C)C)OC(=O)C)C)C; database ids npatlas:NPA004854
- colletotrichin: SMILES CC1=C(C(=O)C(=C(O1)OC)C[C@H]2C(=C)CC[C@H]3[C@]2(CC[C@@H]([C@]3(C)CCC(C)(C)O)O)C)C(=O)OC; database ids npatlas:NPA008577
- metarhizin A: SMILES CC[C@H](C)[C@H](C(=O)O[C@H]1CC[C@]2([C@H]([C@]1(C)CCC=C(C)C)CCC(=C)[C@H]2CC3=C(C(=C(OC3=O)C)C)O)C)O; database ids npatlas:NPA018573